human milk oligosaccharide degradation locus of Roseburia inulinivorans DSM 16841 (PUL0609)

Experimentally studied polysaccharide utilization locus (dbCAN-PUL).
Substrate: human milk oligosaccharide
Direction: degradation
Organism: Roseburia inulinivorans DSM 16841
Genome: NZ_ACFY01000084.1, 45466-61920
Loci: ROSEINA2194_RS08245-ROSEINA2194_RS08295 (ROSEINA2194_01899-ROSEINA2194_01886)
Evidence: enzyme activity assay, clone and expression, liquid chromatography and mass spectrometry, thin layer chromatography, MALDI-TOF/MS
PMID: 32620774
CAZyme families: GH112,GH136|CBM32,GH95
Paper: Butyrate producing colonic Clostridiales metabolise human milk oligosaccharides and cross feed on mucin via conserved pathways. 32620774, Nat Commun. 2020 Jul 3;11(1):3285. doi: 10.1038/s41467-020-17075-x.

The early life human gut microbiota exerts life-long health effects on the host, but the mechanisms underpinning its assembly remain elusive. Particularly, the early colonization of Clostridiales from the Roseburia-Eubacterium group, associated with protection from colorectal cancer, immune- and metabolic disorders is enigmatic. Here, we describe catabolic pathways that support the growth of Roseburia and Eubacterium members on distinct human milk oligosaccharides (HMOs). The HMO pathways, which include enzymes with a previously unknown structural fold and specificity, were upregulated together with additional glycan-utilization loci during growth on selected HMOs and in co-cultures with Akkermansia muciniphila on mucin, suggesting an additional role in enabling cross-feeding and access to mucin O-glycans. Analyses of 4599 Roseburia genomes underscored the preponderance and diversity of the HMO utilization loci within the genus. The catabolism of HMOs by butyrate-producing Clostridiales may contribute to the competitiveness of this group during the weaning-triggered maturation of the microbiota.

Genes in order:

ROSEINA2194_RS08245 (gnpA), 1-2169 (-): CAZyme, GH112
ROSEINA2194_RS08250, 2181-3353 (-): CAZyme, GH95
ROSEINA2194_RS21035, 3319-3492 (-): hypothetical protein
ROSEINA2194_RS08255, 3563-4405 (-): CAZyme, GH95
ROSEINA2194_RS08265, 5903-6694 (-): transporter, TC 3.A.1.1.18
ROSEINA2194_RS08270, 6773-7672 (-): transporter, TC 3.A.1.1.18
ROSEINA2194_RS08275, 7766-9178 (-): signal transduction protein, SBP_bac_1
ROSEINA2194_RS08280, 9370-11160 (+): transporter, TC 8.A.59.2.1
ROSEINA2194_RS08285, 11162-12757 (+): transcription factor, HTH_AraC,HTH_AraC,DBD-SUPERFAMILY + 0036286,DBD-SUPERFAMILY + 0035607
ROSEINA2194_RS19690, 12838-15399 (-): CAZyme, GH136 + CBM32
ROSEINA2194_RS08295, 15433-16455 (-): peptidyl-prolyl cis-trans isomerase